Reaction: 4-Amino-2-nitrotoluene + 3 NADPH + 3 H+ <=> 2,4-Diaminotoluene + 3 NADP+ + 2 H2O
KEGG reaction R09243

[Equation]
4-Amino-2-nitrotoluene + 3 NADPH + 3 H+ <=> 2,4-Diaminotoluene + 3 NADP+ + 2 H2O

[Compounds]
- H2O (C00001, H2O)
- NADPH (C00005, C21H30N7O17P3)
- NADP+ (C00006, C21H29N7O17P3)
- H+ (C00080, H)
- 2,4-Diaminotoluene (C14401, C7H10N2)
- 4-Amino-2-nitrotoluene (C18320, C7H8N2O2)

[Substrate-product pairs]
- NADPH / NADP+ (RC00001)
- 2,4-Diaminotoluene / 4-Amino-2-nitrotoluene (RC01333)

[Pathways]
- Nitrotoluene degradation (map00633)
- Microbial metabolism in diverse environments (map01120)

[Enzymes]
- (EC 1.7.1.-)

[Comment]
- NADPH nitroreductase
